Candidate Homo sapiens genes, from OCR of the figure and alias matching: CAT, RGR, ERF, BAK1, PC

Caption: A simple model was constructed on the basis of transcriptome data. Under Cd stress, different responses occurred in the root and shoot. In the root, antioxidant system, phosphorylation cascade, plant hormone signaling and detoxify and protection system were activated. In the antioxidant system, key enzymes such as SOD, APX and MDAR were regulated under Cd stress. They were activated to clear hydroxyl radicals (.OH), O2-, .O2H and H2O2. In the phosphorylation cascade, several receptor kinases, calmodulin, MAPK pathway components and some transcription factors, such as Wrky, AP2 and ERF were involved in Cd stress. Several phytohormones such as IAA, SA, BR, Ethylene, GA, JA and ABA signaling pathway were activated or inhibited under Cd stress. In detoxifying and protection system, to transfer Cd complex into vacuole, enzymes involved in GSH production and PC synthesis were heavily expressed. Besides, transporters including MATE, CITRATE, Sulfur transporter, IPT and aquaporin were up-regulated or down-regulated under Cd stress. In the shoot, the most significant change was that the ribosome protein expression was down-regulated, which lead protein synthesis to slow down to cope with Cd stress. Besides, carotenoid biosynthesis was also affected under Cd stress, which would directly affect ABA synthesis and photoproctection.
Paper: Integrated analysis of miRNA and mRNA expression profiles in response to Cd exposure in rice seedlings. Mingfeng Tang, et al. BMC Genomics. 2014;15(1):835. PMC4193161, F8
Pathway figure: A simple model was constructed on the basis of transcriptome data
